anthranilate degradation IV (aerobic) (MetaCyc pathway; reactions matched in BKMS-react)

- anthranilate 3-monooxygenase (FAD) (EC 1.14.14.8): anthranilate + FADH2 + O2 = 3-hydroxyanthranilate + FAD + H2O
   note: natural substrates
   ids: MetaCyc RXN-10724; BRENDA BR49368
Gene names in square brackets are Swiss-Prot proteins with that EC number.